Curated chemical-gene interactions, Comparative Toxicogenomics Database
Organism: organism not stated

Effects on cell and tissue processes:
- [the compound co-treated with Felypressin] results in decreased leukocyte chemotaxis, in Macrophages (PMID 15032623)
- [the compound co-treated with Felypressin] results in decreased leukocyte chemotaxis, in Neutrophils (PMID 15032623)
- the compound results in decreased leukocyte chemotaxis, in Macrophages (PMID 15032623)
- the compound results in decreased leukocyte chemotaxis, in Neutrophils (PMID 15032623)
- [the compound co-treated with Felypressin] results in decreased macrophage activation, in Macrophages (PMID 15032623)
- the compound results in decreased macrophage activation, in Macrophages (PMID 15032623)
- [the compound co-treated with Felypressin] results in decreased neutrophil activation, in Neutrophils (PMID 15032623)
- the compound results in decreased neutrophil activation, in Neutrophils (PMID 15032623)

Compound: Prilocaine (MeSH D011318)
